Reaction: sucrose (MNXM1104180) = glucose (MNXM7381)
Not balanced or not checked.
Compounds:
- sucrose (MNXM1104180; chebi:17992), C12H22O11, charge 0, SMILES OC[C@H]1O[C@@](CO)(O[C@H]2O[C@H](CO)[C@@H](O)[C@H](O)[C@H]2O)[C@@H](O)[C@@H]1O
- glucose (MNXM7381; metacycM:Glucose), C6H12O6, charge 0, SMILES OCC1OC(O)[C@H](O)[C@@H](O)[C@@H]1O

The same reaction in each source database:
- ModelSEED: Sucrose = Glucose

Names: inulosucrase
EC numbers: 2.4.1.9 (inulosucrase)
Source identifiers: ModelSEED rxn41916
MetaNetX MNXR184312
